A lipid-related gene of Arabidopsis thaliana (LIPID MAPS Proteome Database).

EC Number: 1.2.1.n2
Catalytic Activity: Hexadecanal + CoA + NADP(+) = hexadecanoyl-CoA + NADPH.
Function: Catalyzes the reduction of fatty acyl-CoA to fatty alcohols. {ECO:0000269 PubMed:19062129}.
Similarity: Belongs to the fatty acyl-CoA reductase family. {ECO:0000305}.
KEGG pathways: Cutin, suberine and wax biosynthesis; Peroxisome
Reactome pathways: Plasmalogen biosynthesis
GO function: fatty-acyl-CoA reductase (alcohol-forming) activity (IDA)
GO process: lipid metabolic process (IEA)
Domains: Fatty acyl-CoA reductase; Male sterility, NAD-binding; NAD(P)-binding domain

Together, these records describe FAR8, fatty acyl-CoA reductase 8 (Arabidopsis thaliana).